# Phr regulon

Organism: Methanothermobacter thermautotrophicus str. Delta H
Source: RegPrecise 3
Regulator type: Transcription factor
Regulation mode: repressor
Size: 4 genes in 2 operons
Method: comparative genomics reconstruction; positions are relative to the first gene's start codon

Regulated operons:
Operon grpE-dnaK-dnaJ
  Site: TTATATAACCTTTTGTAAGTATA at -88 (score 5.6)
  grpE (MTH1289): Heat shock protein GrpE
  dnaK (MTH1290): Chaperone protein DnaK
  dnaJ (MTH1291): Chaperone protein DnaJ
Operon phr
  Site: TATACTTACAAAAGGTTATATAA at -42 (score 5.6)
  phr (MTH1288): Heat shock response regulator Phr, ArsR family

Biological process: Heat shock response
Regulator family: ArsR
Regulator locus tag: MTH1288
Regulog: Phr - Methanobacteriales
